Gut microbiota metabolite-regulated DNA methylation in myocardial infarction
The gut-heart dialogue: an epigenetic perspective on myocardial infarction. Jie Song, et al. NPJ Biofilms Microbiomes. 2026;12(NA). PMC13216606, F2

Alterations in metabolites produced by the gut microbiota influence the pathological progression of myocardial infarction via two distinct pathways: the regulation of mitochondrial DNA methylation and nuclear DNA methylation. Created with BioRender.com
